Smallbone2013 - Yeast metabolic model with modular rate law, merged with Pritchard 2002 (BioModels BIOMD0000000473): Carbon fixation pathways in prokaryotes
Organism: Saccharomyces cerevisiae S288C
10 reactions.
The model assigns no subsystems; reactions are grouped by the KEGG pathway of their KEGG reaction, so a group may be only a fragment of its pathway.

1. acetyl-Coa carboxylase (r_0108)
   acetyl-CoA + ATP + bicarbonate ⇌ ADP + malonyl-CoA + phosphate  (cell)

2. citrate to cis-aconitate(3-) (r_0302)
   citrate ⇌ cis-aconitate  (cell)

3. cis-aconitate(3-) to isocitrate (r_0280)
   cis-aconitate ⇌ isocitrate  (cell)

4. isocitrate dehydrogenase (NADP+), peroxisomal (r_0661)
   isocitrate + NADP(+) ⇌ 2-oxoglutarate + CO2 + NADPH  (cell)

5. formate-tetrahydrofolate ligase (r_0446)
   ATP + formate + THF ⇌ 10-formyl-THF + ADP + phosphate  (cell)

6. methenyltetrahydrifikate cyclohydrolase (r_0724)
   5,10-methenyl-THF ⇌ 10-formyl-THF  (cell)

7. fumarase (r_0451)
   fumarate ⇌ (S)-malate  (cell)

8. malate dehydrogenase (r_0713)
   (S)-malate + NAD ⇌ NADH + oxaloacetate  (cell)

9. pyruvate carboxylase (r_0958)
   ATP + bicarbonate + pyruvate ⇌ ADP + oxaloacetate + phosphate  (cell)

10. methylenetetrahydrofolate dehydrogenase (NADP) (r_0732)
   5,10-methylenetetrahydrofolate + NADP(+) ⇌ 5,10-methenyl-THF + NADPH  (cell)